elmo1 (ZFIN:ZDB-GENE-040426-2069)
GO-CAM causal activity model. Organism: Danio rerio.

Annotated activities:
- elmo1 acts causally upstream of or within cilium assembly [genetic interaction: PMID 25516973]
- elmo1 acts causally upstream of or within positive regulation of angiogenesis [mutant phenotype: PMID 20466982]
- elmo1 acts causally upstream of or within lymphangiogenesis [mutant phenotype: PMID 20466982]